EC 3.2.1.26: beta-fructofuranosidase (BRENDA) (part 11 of 22)
Reaction: raffinose + H2O = beta-D-fructofuranose + 6-O alpha-D-galactopyranosyl-alpha-D-glucopyranose

Function (continued):
- physiological function (the enzyme plays a key role in primary metabolism and plant development); Nostoc sp. PCC 7120 = FACHB-418 [Xie 2016]
- physiological function (transformation of cotton fiber with GhVIN1 RNA interference or overexpression constructs reduces or enhances fiber elongation); Gossypium hirsutum [Wang 2010]
- physiological function T-DNA insertion lines of cell wall invertase 4 do not produce nectar. Overall nectary morphology appears to be normal, but mutant flowers accumulate higher than normal levels of starch in the receptacle, but not within the nectaries themselves. Conversely, wild-type, but not mutant, nectarial stomata stain intensely for starch. Cell wall extracts prepared from mutant flowers display greatly reduced invertase activity when compared with wild-type plants, and mutant flowers also accumulate significantly lower levels of total soluble sugar; Arabidopsis thaliana [Ruhlmann 2010]

Expression:
- in cotton fiber, GhVIN1 expression level matches closely with VIN activity and fiber elongation rate; Gossypium hirsutum [Wang 2010]
- down-regulated (infection with powdery mildew results in about 10fold reduction of vacuolar invertase GIN1 expression while there is no significant change in GIN2 expression); Vitis vinifera [Hayes 2010]
- down-regulated (production of invertase is repressed by the presence of glucose in the culture medium); Eremothecium gossypii [Aguiar 2014]
- down-regulated (salicylic acid and acetyl salicylic acid suppress the expression of isoform LIN6); Solanum lycopersicum [Proels 2009]
- temporal variations in VrAI1 gene expression in differentiating cotyledons. The amount of transcripts is higher in Cot E than in Cot explants, up to 9 days following culture. Invertase gene expression is highest in Cot explants at 12 and 15 days following culture additional information; Vigna radiata [Maiti 2011]
- up-regulated (Jerusalem artichoke acts as the strongest inducer of enzyme activity); Zygosaccharomyces bailii [Arez 2014]
- up-regulated (cell wall invertase activity is inducible by jasmonic acid); Ricinus communis [Millan-Canongo 2014]
- up-regulated (expressed to a higher extent in promastigotes than in amastigotes); Leishmania major, Leishmania braziliensis [Belaz 2015]
- up-regulated (increased expression of invertases, among other genes involved in sucrose and starch synthesis and degradation, during clubroot disease caused by the obligate biotrophic protist, Plasmodiophora brassicae); Arabidopsis thaliana [Siemens 2011]
- up-regulated (isoform LIN6 is up-regulated in close proximity to wounded tissue, and by methyl jasmonate and abscisic acid); Solanum lycopersicum [Proels 2009]
- up-regulated (marked up-regulation in response to downy mildew infection, approximately 26fold for isoform GIN1, approximately 16fold for GIN2. Cell wall invertase expression is upregulated by both powdery mildew and downy mildew); Vitis vinifera [Hayes 2010]
- up-regulated (the heat-tolerant line exhibits higher cell wall invertase activity in flower and young fruit and increases in fruit vacuolar invertase activity after heat stress (short-term heat treatment of raising day or night temperature by 5°C for either 2 or 4 h)); Solanum lycopersicum [Li 2012]
- up-regulated (transcript levels of cell wall inveretase are elevated in leaves within 2 h of wounding, peak at 8 h at approximately 3fold increase, and are decreased again by 24 h. Vacuolar invertase GIN1 expression is similar to cell wall invertase, with expression down-regulated after 2 h but increasing again after 24 h. Vacuolar invertase GIN2 expression remains constant over this period); Vitis vinifera [Hayes 2010]

Localisation:
- isozymes with different subcellular localizations; Vicia faba, Hordeum vulgare, Zea mays, Nicotiana tabacum, Solanum lycopersicum, Oxybasis rubra [Roitsch 2004]
- the enzyme is absent in the embryo; Arabidopsis thaliana [Wang 2013b]
- apoplast; Vicia faba, Hordeum vulgare, Zea mays, Nicotiana tabacum, Solanum lycopersicum, Oxybasis rubra [Roitsch 2004]
- cell wall; Beta vulgaris, Fusarium oxysporum, Nicotiana tabacum, Malus domestica, Arabidopsis thaliana, Oryza sativa, Cichorium intybus, Populus alba, Agave tequilana, Ricinus communis, Solanum lycopersicum, Gossypium hirsutum, Elsholtzia haichowensis, Zea mays [Masuda 1980, Onodera 1979, Weil 1990, Hothorn 2006, Pan 2006, Lammens 2008, Wang 2008, Kusch 2009, Canam 2008, Cortes-Romero 2012, Millan-Canongo 2014, Li 2012, Wang 2012, Wang 2013b, Liu 2015, Bergareche 2018]
- cell wall (acid invertase); Beta vulgaris [Masuda 1988]
- cell wall (bound to); Triticum aestivum [Krishnan 1985]
- cell wall (cell wall invertase activity is highly enhanced in roots of Mg2+-deficient plants); Sulla carnosa [Farhat 2016]
- cell wall (cell wall invertase, isozyme CWI); Zea mays, Nicotiana tabacum, Glycine max, Arabidopsis thaliana, Daucus carota, Solanum lycopersicum, Ipomoea batatas, Oxybasis rubra, Citrus unshiu [Rausch 2004]
- cell wall (cell wall specific isozyme betafruct1); Bambusa oldhamii [Hsieh 2006]
- cell wall (cell wall specific isozyme betafruct2); Bambusa oldhamii [Hsieh 2006]
- cell wall (cell wall specific isozyme betafruct3); Bambusa oldhamii [Hsieh 2006]
- cell wall (cell wall-bound acid invertase, CWI); Vitis labrusca x Vitis vinifera [Pan 2005b]
- cell wall (cell wall-bound isozyme CIN1); Oxybasis rubra [von Schweinichen 2005]
- cell wall (cell wall-bound isozyme CW, the isozyme shows tissue-specific co-expression with hexose transporters); Vicia faba, Hordeum vulgare, Zea mays, Nicotiana tabacum, Solanum lycopersicum [Roitsch 2004]
- cell wall (cell wall-bound isozyme Cin1, the isozyme shows tissue-specific co-expression with hexose transporters); Oxybasis rubra [Roitsch 2004]
- cell wall (cell wall-bound ivertase isozyme, CWI); Malus domestica [Pan 2005a]
- cell wall (in Schizosaccharomyces pombe the heterologous enzyme is secreted into the cell wall); Saccharomyces cerevisiae [Zarate 1996]
- cell wall (invertase 2, enzyme can not released by treatment with detergents or high salt concentrations); Lilium auratum [Singh 1984]
- cell wall (several cell-wall invertase isozymes CIN1-9); Oryza sativa [Ji 2005]
- cell wall (specific cell wall-bound isozyme); Arabidopsis thaliana, Daucus carota, Nicotiana tabacum, Pisum sativum [Fotopoulos 2005]
- cell wall (specific cell wall-bound isozyme Cin1); Oxybasis rubra [Fotopoulos 2005]
- cell wall (specific cell wall-bound isozyme Lin6); Solanum lycopersicum [Fotopoulos 2005]
- cell wall (two isoforms: Lin6 and Lin8); Solanum lycopersicum [Kocal 2008]
- cell wall (wall in growth, about four times more immunostaining in the larger walls in growth than in stunted walls in growth); Zea mays [Kang 2009]
- cytoplasm; Bifidobacterium animalis subsp. lactis [Janer 2004]
- cytoplasm (alkaline and acid invertase); Beta vulgaris [Masuda 1988]
- cytoplasm (alkaline or neutral isozymes); Vicia faba, Hordeum vulgare, Zea mays, Nicotiana tabacum, Solanum lycopersicum, Oxybasis rubra [Roitsch 2004]
- cytoplasm (invertase 1); Lilium auratum [Singh 1984]
- cytosol; Populus tremula x Populus tremuloides [Rende 2017]
- cytosol (isoform A/N-InvG); Arabidopsis thaliana [Gao 2014]
- endoplasmic reticulum; Zea mays [Kang 2009]
- endoplasmic reticulum (rough and smooth); Saccharomyces cerevisiae [Babczinski 1980]
- endosperm; Arabidopsis thaliana [Wang 2013b]
- extracellular; Saccharomyces cerevisiae, Neurospora sitophila, Azotobacter chroococcum, Corynebacterium murisepticum, Cyberlindnera jadinii, Aspergillus ochraceus, Vicia faba, Hordeum vulgare, Zea mays, Nicotiana tabacum, Solanum lycopersicum, Oxybasis rubra, Schwanniomyces occidentalis, Paecilomyces variotii, Zygosaccharomyces bailii, Metarhizium robertsii, [Candida] sake, Goffeauzyma gilvescens, Wickerhamomyces anomalus, Bombyx mori, Arthrobacter globiformis, Arthrobacter sp., Levilactobacillus brevis, Zymomonas mobilis, Streptomyces sp. ALKC 8 [Gascon 1968a, Dixon 1974, De la Vega 1991, Nadkarni 1993, Belcarz 2002a, Ghosh 2001, Roitsch 2004, Andjelkovic 2010, Alvaro-Benito 2010, Giraldo 2012, Arez 2014, Deryabin 2014, Liao 2013, Yuivar 2017, Guo 2018, Lincoln 2017]
- extracellular (acid invertase); Beta vulgaris [Masuda 1988]
- extracellular (extracellular and intracellular enzyme); Aureobasidium pullulans [De Aguiar Oliveira 1995]
- extracellular (secreted enzyme, 10% of total enzyme amount); Solanum lycopersicum [Stano 2004]
- extracellular (when grown on sucrose-containing medium Candida utilis sectretes two invertases: the S-form of 280000 Da and the F-form of 62000 Da); Cyberlindnera jadinii [Belcarz 2002b]
- Golgi apparatus (trans-Golgi network); Zea mays [Kang 2009]
- intracellular; Saccharomyces cerevisiae, Clostridium acetobutylicum, Pseudomonas fluorescens, Hordeum vulgare, Azotobacter vinelandii, Cyberlindnera jadinii, Zymomonas mobilis, Bifidobacterium longum subsp. infantis, Bacillus cereus, Corynebacterium glutamicum, Paenibacillus macerans, Thermotoga neapolitana, Bifidobacterium breve, Limosilactobacillus reuteri [Gascon 1968a, Looten 1987, Bugbee 1984, Obenland 1993, De la Vega 1991, Belcarz 2002a, Ait-Abdelkader 2000, Warchol 2002, Lincoln 2017]
- intracellular (90% of total enzyme amount); Solanum lycopersicum [Stano 2004]
- intracellular (extracellular and intracellular enzyme); Aureobasidium pullulans [De Aguiar Oliveira 1995]
- mitochondrial matrix (highest invertase activities compared to inner or outer membrane, since transport capacity through matrix is limiting enzyme activity, enzyme must be located on inner matrix); Helianthus tuberosus [Szarka 2008]
- periplasm; Cyberlindnera jadinii [Chavez 1997]
- periplasmic space; Cyberlindnera jadinii [Belcarz 2002a]
- protoplasm; Clostridium perfringens [Ishimoto 1997]
- soluble; Allium cepa, Pisum sativum [Benkeblia 2004, Kim 2010]
- soluble (soluble acid invertase isozyme, SAI); Malus domestica [Pan 2005a]
- soluble (soluble acid invertase, SAI); Vitis labrusca x Vitis vinifera [Pan 2005b]
- soluble (soluble alkaline and acid invertase isozymes, i.e. IT I and IT II); Phyllostachys edulis [Liu 2006]
- soluble (vacuolar acid invertase); Ipomoea batatas [Wang 2005]
- vacuole; Nicotiana glauca, Vigna radiata, Vitis vinifera, Solanum lycopersicum, Pteris deflexa, Cichorium intybus, Bambusa oldhamii, Allium cepa, Agave tequilana, Gossypium hirsutum, Solanum tuberosum, Manihot esculenta, Sulla carnosa, Elsholtzia haichowensis [Rojo 1998, Yun 2002, Jegou 2009, Reca 2008, Sayago 2008, Kusch 2009, Chen 2009, Altenbach 2009, Cortes-Romero 2012, Ni 2012, Kumari 2013, Tauzin 2014, Li 2012, Yao 2014, McKenzie 2013, Farhat 2016, Xu 2015]
- vacuole (acid invertase); Ipomoea batatas [Wang 2005]
- vacuole (acidic or neutral isozymes); Vicia faba, Hordeum vulgare, Zea mays, Nicotiana tabacum, Solanum lycopersicum, Oxybasis rubra [Roitsch 2004]
- vacuole (isoform VIN1); Gossypium hirsutum [Wang 2010]
- vacuole (specific vacuolar isozyme); Solanum tuberosum [Fotopoulos 2005]
- vacuole (specific vacuolar isozyme Atbetafruct4); Arabidopsis thaliana [Fotopoulos 2005]
- vacuole (specific vacuolar isozyme, expressed in green and ripening fruits); Solanum pimpinellifolium, Solanum lycopersicum [Fotopoulos 2005]
- vacuole (vacuolar invertase, isozyme VI); Zea mays, Nicotiana tabacum, Glycine max, Arabidopsis thaliana, Daucus carota, Solanum lycopersicum, Ipomoea batatas, Oxybasis rubra, Citrus unshiu [Rausch 2004]
- vacuole (vacuolar isozyme); Zea mays [Trouverie 2004]
- vacuole (vacuolar isozyme VIN2); Oryza sativa [Ji 2005]

References:
[Ishimoto 1997] Ishimoto, M.; Nakamura, A. Purification and properties of beta-fructofuranosidase from Clostridium perfringens (1997), Biosci. Biotechnol. Biochem., 61, 599-603.
[Gascon 1968a] Gascon, S.; Lampen, J.O. Purification of the internal invertase of yeast (1968), J. Biol. Chem., 243, 1567-1572.
[Looten 1987] Looten, Ph.; Blanchet, D.; Vandecasteele, J.P. The beta-fructofuranosidase activities of a strain of Clostridium acetobutylicum grown on inulin (1987), Appl. Microbiol. Biotechnol., 25, 419-425.
[Krishnan 1985] Krishnan, H.B.; Blanchette, J.T.; Okita, T.W. Wheat invertases. Characterization of cell wall-bound and soluble forms (1985), Plant Physiol., 78, 241-245.
[Singh 1984] Singh, M.B.; Knox, R.B. Invertases of lilium pollen. Characterization and activity during in vitro germination (1984), Plant Physiol., 74, 510-515.
[Masuda 1980] Masuda, H.; Sugawara, S. Purification and some properties of cell wall-bound invertases from sugar beet seedlings and aged slices of mature roots (1980), Plant Physiol., 66, 93-96.
[Babczinski 1980] Babczinski, P. Partial purification, characterization and localization of the membrane-associated invertase of yeast (1980), Biochim. Biophys. Acta, 614, 121-133.
[Dixon 1974] Dixon, M.M.; Fogarty, W.M. Production and some properties of an extracellular invertase from Neurospora sitophila (1974), Biochem. Soc. Trans., 2, 1339-1341.
[Bugbee 1984] Bugbee, W.M. Partial purification and properties of an invertase from Pseudomonas fluorescens (1984), Can. J. Microbiol., 30, 1326-1329.
[Onodera 1979] Onodera, K.; Maruyama, Y. Purification and crystallization of invertases from Fusarium oxysporum (1979), J. Gen. Appl. Microbiol., 25, 335-337.
[Masuda 1988] Masuda, H.; Takahashi, T.; Sugawara, S. Acid and alkaline invertases in suspension cultures of sugar beet cells (1988), Plant Physiol., 86, 312-317.
[Chavez 1997] Chavez, F.P.; Rodriguez, L.; Diaz, J.; Delgado, J.M.; Cremata, J.A. Purification and characterization of an invertase from Candida utilis: comparison with natural and recombinant yeast invertases (1997), J. Biotechnol., 53, 67-74.
[Weil 1990] Weil, M.; Rausch, T. Cell wall invertase in tobacco crown gall cells. Enzyme properties and regulation by auxin (1990), Plant Physiol., 94, 1575-1581.
[Obenland 1993] Obenland, D.M.; Simmen, U.; Boller, T.; Wiemken, A. Purification and characterization of three soluble invertases from barley (Hordeum vulgare L.) leaves (1993), Plant Physiol., 101, 1331-1339.
[Rojo 1998] Rojo, H.P.; Quiroga, E.N.; Vattuone, M.A.; Sampietro, A.R. Nicotiana glauca invertase: characterization and effects of endogenous alkaloids (1998), Phytochemistry, 49, 965-969.
[De Aguiar Oliveira 1995] De Aguiar Oliveira, I.M.; Park, Y.K. Screening of beta-fructofuranosidase producing microorganisms for production of fructooligosaccharides and studies of some enzyme properties (1995), Rev. Microbiol., 26, 125-129.
[De la Vega 1991] De la Vega, M.G.; Cejudo, F.J.; Paneque, A. Purification and properties of an extracellular invertase from Azotobacter chroococcum (1991), Enzyme Microb. Technol., 13, 267-271.
[Zarate 1996] Zarate, V.; Belda, F. Characterization of the heterologous invertase produced by Schizosaccharomyces cerevisiae (1996), J. Appl. Bacteriol., 80, 45-52.
[Nadkarni 1993] Nadkarni, M.A.; Pandey, V.N.; Pradhan, D.S. An invertase with unusual properties secreted by sucrose-grown cells of Corynebacterium murisepticum (1993), Indian J. Biochem. Biophys., 30, 156-159.
[Belcarz 2002a] Belcarz, A.; Ginalska, G.; Lobarzewski, J.; Penel, C. The novel non-glycosylated invertase from Candida utilis (the properties and the conditions of production and purification) (2002), Biochim. Biophys. Acta, 1594, 40-53.
[Ait-Abdelkader 2000] Ait-Abdelkader, N.; De Caro, A.; Guzzo, J.; Michel, G.P.F.; Baratti, J.C. The intracellular sucrase (SacA) of Zymomonas mobilis is not involved in sucrose assimilation (2000), Biotechnol. Lett., 22, 461-467.
[Belcarz 2002b] Belcarz, A.; Ginalska, G.; Lobarzewski, J. Immobilized, thermostable S- and F-forms of the extracellular invertase from Candida utilis can hydrolyse sucrose up to 100°C (2002), Biotechnol. Lett., 24, 1993-1998.
[Ghosh 2001] Ghosh, K.; Dhar, A.; Samanta, T.B. Purification and characterization of an invertase produced by Aspergillus ochraceus TS (2001), Indian J. Biochem. Biophys., 38, 180-185.
[Warchol 2002] Warchol, M.; Perrin, S.; Grill, J.P.; Schneider, F. Characterization of a purified beta-fructofuranosidase from Bifidobacterium infantis ATCC 15697 (2002), Lett. Appl. Microbiol., 35, 462-467.
[Yun 2002] Yun, H.S.; Yoon, I.S.; Kang, B.G. Rapid repression of vacuolar invertase in mungbean hypocotyl segments and regulation by sucrose, auxin and light (2002), Plant Growth Regul., 38, 181-189.
[Rausch 2004] Rausch, T.; Greiner, S. Plant protein inhibitors of invertases (2004), Biochim. Biophys. Acta, 1696, 253-261.
[Liu 2006] Liu, C.; Huang, L.; Chang, C.; Sung, H. Purification and characterization of soluble invertases from suspension-cultured bamboo (Bambusa edulis) cells (2006), Food Chem., 96, 621-631.
[Benkeblia 2004] Benkeblia, N.; Onodera, S.; Yoshihira, T.; Kosaka, S.; Shiomi, N. Effect of temperature on soluble invertase activity, and glucose, fructose and sucrose status of onion bulbs (Allium cepa) in store (2004), Int. J. Food Sci. Nutr., 55, 325-331.
[Wang 2005] Wang, L.T.; Wang, A.Y.; Hsieh, C.W.; Chen, C.Y.; Sung, H.Y. Vacuolar invertases in sweet potato: molecular cloning, characterization, and analysis of gene expression (2005), J. Agric. Food Chem., 53, 3672-3678.
[Hsieh 2006] Hsieh, C.W.; Liu, L.K.; Yeh, S.H.; Chen, C.F.; Lin, H.I.; Sung, H.Y.; Wang, A.Y. Molecular cloning and functional identification of invertase isozymes from green bamboo Bambusa oldhamii (2006), J. Agric. Food Chem., 54, 3101-3107.
[Fotopoulos 2005] Fotopoulos, V. Plant invertases: structure, function and regulation of a diverse enzyme family (2005), J. Biol. Res., 4, 127-137.
[Pan 2005a] Pan, Q.; Zou, K.; Peng, C.; Wang, X.; Zhang, D. Purification, biochemical and immunological characterization of acid invertases from apple fruit (2005), J. Integr. Plant Biol., 47, 50-59.
[Stano 2004] Stano, J.; Micieta, K.; Tintemann, H.; Kovacs, P. Identification and determination of invertase secreted by tomato cells (2004), Pharmazie, 59, 323-324.
[Pan 2005b] Pan, Q.; Li, M.; Peng, C.; Zhang, N.; Zou, X.; Zou, K.; Wang, X.; Yu, X.; Wang, X.; Zhang, D. Abscisic acid activates acid invertases in developing grape berry (2005), Physiol. Plant., 125, 157-170.
[von Schweinichen 2005] von Schweinichen, C.; Buettner, M. Expression of a plant cell wall invertase in roots of Arabidopsis leads to early flowering and an increase in whole plant biomass (2005), Plant Biol., 7, 469-475.
[Ji 2005] Ji, X.M.; Raveendran, M.; Oane, R.; Ismail, A.; Lafitte, R.; Bruskiewich, R.; Cheng, S.H.; Bennett, J. Tissue-specific expression and drought responsiveness of cell-wall invertase genes of rice at flowering (2005), Plant Mol. Biol., 59, 945-964.
[Trouverie 2004] Trouverie, J.; Chateau-Joubert, S.; Thevenot, C.; Jacquemot, M.P.; Prioul, J.L. Regulation of vacuolar invertase by abscisic acid or glucose in leaves and roots from maize plantlets (2004), Planta, 219, 894-905.
[Janer 2004] Janer, C.; Rohr, L.M.; Pelaez, C.; Laloi, M.; Cleusix, V.; Requena, T.; Meile, L. Hydrolysis of oligofructoses by the recombinant beta-fructofuranosidase from Bifidobacterium lactis (2004), Syst. Appl. Microbiol., 27, 279-285.
[Roitsch 2004] Roitsch, T.; Gonzalez, M.C. Function and regulation of plant invertases: sweet sensations (2004), Trends Plant Sci., 9, 606-613.
[Hothorn 2006] Hothorn, M.; Scheffzek, K. Multiple crystal forms of the cell-wall invertase inhibitor from tobacco support high conformational rigidity over a broad pH range (2006), Acta Crystallogr. Sect. D, 62, 665-670.
[Pan 2006] Pan, Q.; Yu, X.; Zhang, N.; Zou, X.; Peng, C.; Wang, X.; Zou, K.; Zhang, D. Activity, but not expression, of soluble and cell wall-bound acid invertases is induced by abscisic acid in developing apple fruit (2006), J. Integr. Plant Biol., 48, 536-549.
[Lammens 2008] Lammens, W.; Le Roy, K.; Van Laere, A.; Rabijns, A.; Van den Ende, W. Crystal structures of Arabidopsis thaliana cell-wall invertase mutants in complex with sucrose (2008), J. Mol. Biol., 377, 378-385.
[Jegou 2009] Jegou, S.; Conreux, A.; Villaume, S.; Hovasse, A.; Schaeffer, C.; Cilindre, C.; Van Dorsselaer, A.; Jeandet, P. One step purification of the grape vacuolar invertase (2009), Anal. Chim. Acta, 638, 75-78.
[Reca 2008] Reca, I.B.; Brutus, A.; DAvino, R.; Villard, C.; Bellincampi, D.; Giardina, T. Molecular cloning, expression and characterization of a novel apoplastic invertase inhibitor from tomato (Solanum lycopersicum) and its use to purify a vacuolar invertase (2008), Biochimie, 90, 1611-1623.
[Sayago 2008] Sayago, J.E.; Ordonez, R.M.; Isla, M.I. Acid invertase localization in leaves of the fern Pteris deflexa link (2008), Eur. J. Histochem., 52, 255-262.
[Wang 2008] Wang, Y.Q.; Wei, X.L.; Xu, H.L.; Chai, C.L.; Meng, K.; Zhai, H.L.; Sun, A.J.; Peng, Y.G.; Wu, B.; Xiao, G.F.; Zhu, Z. Cell-wall invertases from rice are differentially expressed in Caryopsis during the grain filling stage (2008), J. Integr. Plant Biol., 50, 466-474.
[Kusch 2009] Kusch, U.; Harms, K.; Rausch, T.; Greiner, S. Inhibitors of plant invertases do not affect the structurally related enzymes of fructan metabolism (2009), New Phytol., 181, 601-612.
[Chen 2009] Chen, T.H.; Huang, Y.C.; Yang, C.S.; Yang, C.C.; Wang, A.Y.; Sung, H.Y. Insights into the catalytic properties of bamboo vacuolar invertase through mutational analysis of active site residues (2009), Phytochemistry, 70, 25-31.
[Altenbach 2009] Altenbach, D.; Rudino-Pinera, E.; Olvera, C.; Boller, T.; Wiemken, A.; Ritsema, T. An acceptor-substrate binding site determining glycosyl transfer emerges from mutant analysis of a plant vacuolar invertase and a fructosyltransferase (2009), Plant Mol. Biol., 69, 47-56.
[Kocal 2008] Kocal, N.; Sonnewald, U.; Sonnewald, S. Cell wall-bound invertase limits sucrose export and is involved in symptom development and inhibition of photosynthesis during compatible interaction between tomato and Xanthomonas campestris pv vesicatoria (2008), Plant Physiol., 148, 1523-1536.
[Szarka 2008] Szarka, A.; Horemans, N.; Passarella, S.; Tarcsay, A.; Orsi, F.; Salgo, A.; Banhegyi, G. Demonstration of an intramitochondrial invertase activity and the corresponding sugar transporters of the inner mitochondrial membrane in Jerusalem artichoke (Helianthus tuberosus L.) tubers (2008), Planta, 228, 765-775.
[Canam 2008] Canam, T.; Mak, S.W.; Mansfield, S.D. Spatial and temporal expression profiling of cell-wall invertase genes during early development in hybrid poplar (2008), Tree Physiol., 28, 1059-1067.
[Andjelkovic 2010] Andjelkovic, U.; Picuric, S.; Vujcic, Z. Purification and characterisation of Saccharomyces cerevisiae external invertase isoforms (2010), Food Chem., 120, 799-804.
[Alvaro-Benito 2010] Alvaro-Benito, M.; Polo, A.; Gonzalez, B.; Fernandez-Lobato, M.; Sanz-Aparicio, J. Structural and kinetic analysis of Schwanniomyces occidentalis invertase reveals a new oligomerization pattern and the role of its supplementary domain in substrate binding (2010), J. Biol. Chem., 285, 13930-13941.
[Proels 2009] Proels, R.K.; Roitsch, T. Extracellular invertase LIN6 of tomato: a pivotal enzyme for integration of metabolic, hormonal, and stress signals is regulated by a diurnal rhythm (2009), J. Exp. Bot., 60, 1555-1567.
[Ruhlmann 2010] Ruhlmann, J.M.; Kram, B.W.; Carter, C.J. CELL WALL INVERTASE 4 is required for nectar production in Arabidopsis (2010), J. Exp. Bot., 61, 395-404.
[Kang 2009] Kang, B.H.; Xiong, Y.; Williams, D.S.; Pozueta-Romero, D.; Chourey, P.S. Miniature1-encoded cell wall invertase is essential for assembly and function of wall-in-growth in the maize endosperm transfer cell (2009), Plant Physiol., 151, 1366-1376.
[Hayes 2010] Hayes, M.A.; Feechan, A.; Dry, I.B. Involvement of abscisic acid in the co-ordinated regulation of a stress-inducible hexose transporter (VvHT5) and a cell wall invertase in grapevine in response to biotrophic fungal infection (2010), Plant Physiol., 153, 211-221.
[Kim 2010] Kim, D.; Park, S.Y.; Chung, Y.; Park, J.; Lee, S.; Lee, T.K. Biochemical characterization of soluble acid and alkaline invertases from shoots of etiolated pea seedlings (2010), J. Integr. Plant Biol., 52, 536-548.
[Siemens 2011] Siemens, J.; Gonzalez, M.C.; Wolf, S.; Hofmann, C.; Greiner, S.; DU, Y.; Rausch, T.; Roitsch, T.; Ludwig-Mueller, J. Extracellular invertase is involved in the regulation of clubroot disease in Arabidopsis thaliana (2011), Mol. Plant Pathol., 12, 247-262.
[Maiti 2011] Maiti, S.; Kundu, S.; Chakraborty, D.; Paul, S.; Sengupta, S.; Das, K.; Pal, A. Developmentally regulated temporal expression and differential acid invertase activity in differentiating cotyledonary explants of mungbean [Vigna radiata (L.) Wilczek] (2011), Plant Cell Tissue Organ Cult., 107, 417-425.
[Wang 2010] Wang, L.; Li, X.R.; Lian, H.; Ni, D.A.; He, Y.K.; Chen, X.Y.; Ruan, Y.L. Evidence that high activity of vacuolar invertase is required for cotton fiber and Arabidopsis root elongation through osmotic dependent and independent pathways, respectively (2010), Plant Physiol., 154, 744-756.
[Giraldo 2012] Giraldo, M.; da Silva, T.; Salvato, F.; Terenzi, H.; Jorge, J.; Guimaraes, L. Thermostable invertases from Paecylomyces variotii produced under submerged and solid-state fermentation using agroindustrial residues (2012), World J. Microbiol. Biotechnol., 28, 463.
[Cortes-Romero 2012] Cortes-Romero, C.; Martinez-Hernandez, A.; Mellado-Mojica, E.; Lopez, M.G.; Simpson, J. Molecular and functional characterization of novel fructosyltransferases and invertases from Agave tequilana (2012), PLoS ONE, 7, e35878.
[Ni 2012] Ni, D. Role of vacuolar invertase in regulating Arabidopsis stomatal opening (2012), Acta Physiol. Plant., 34, 2449-2452.
[Kumari 2013] Kumari, V.; Das, N. Vacuolar invertases in potato (Solanum tuberosum L.): Molecular cloning, characterization, sequence comparison, and analysis of gene expression in the cultivars (2013), Acta Physiol. Plant., 35, 2055-2068.
[Arez 2014] Arez, B.F.; Alves, L.; Paixao, S.M. Production and characterization of a novel yeast extracellular invertase activity towards improved dibenzothiophene biodesulfurization (2014), Appl. Biochem. Biotechnol., 174, 2048-2057.
[Tauzin 2014] Tauzin, A.S.; Sulzenbacher, G.; Lafond, M.; Desseaux, V.; Reca, I.B.; Perrier, J.; Bellincampi, D.; Fourquet, P.; Leveque, C.; Giardina, T. Functional characterization of a vacuolar invertase from Solanum lycopersicum: post-translational regulation by N-glycosylation and a proteinaceous inhibitor (2014), Biochimie, 101, 39-49.
[Deryabin 2014] Deryabin, A.; Berdichevets, I.; Burakhanova, E.; Trunova, T. Characteristics of extracellular invertase of Saccharomyces cerevisiae in heterologous expression of the suc2 gene in Solanum tuberosum plants (2014), Biol. Bull., 41, 24-30.
[Millan-Canongo 2014] Millan-Canongo, C.; Orona-Tamayo, D.; Heil, M. Phloem sugar flux and jasmonic acid-responsive cell wall invertase control extrafloral nectar secretion in Ricinus communis (2014), J. Chem. Ecol., 40, 760-769.
[Li 2012] Li, Z.; Palmer, W.; Martin, A.; Wang, R.; Rainsford, F.; Jin, Y.; Patrick, J.; Yang, Y.; Ruan, Y. High invertase activity in tomato reproductive organs correlates with enhanced sucrose import into, and heat tolerance of, young fruit (2012), J. Exp. Bot., 63, 1155-1166.
[Aguiar 2014] Aguiar, T.Q.; Dinis, C.; Magalhaes, F.; Oliveira, C.; Wiebe, M.G.; Penttilae, M.; Domingues, L. Molecular and functional characterization of an invertase secreted by Ashbya gossypii (2014), Mol. Biotechnol., 56, 524-534.
[Yao 2014] Yao, Y.; Wu, X.H.; Geng, M.T.; Li, R.M.; Liu, J.; Hu, X.W.; Guo, J.C. Cloning, 3D modeling and expression analysis of three vacuolar invertase genes from cassava (Manihot esculenta Crantz) (2014), Molecules, 19, 6228-6245.
[McKenzie 2013] McKenzie, M.J.; Chen, R.K.; Harris, J.C.; Ashworth, M.J.; Brummell, D.A. Post-translational regulation of acid invertase activity by vacuolar invertase inhibitor affects resistance to cold-induced sweetening of potato tubers (2013), Plant Cell Environ., 36, 176-185.
[Gao 2014] Gao, J.; van Kleeff, P.J.; Oecking, C.; Li, K.W.; Erban, A.; Kopka, J.; Hincha, D.K.; de Boer, A.H. Light modulated activity of root alkaline/neutral invertase involves the interaction with 14-3-3 proteins (2014), Plant J., 80, 785-796.
[Wang 2012] Wang, L.; Ruan, Y.L. New insights into roles of cell wall invertase in early seed development revealed by comprehensive spatial and temporal expression patterns of GhCWIN1 in cotton (2012), Plant Physiol., 160, 777-787.
[Wang 2013b] Wang, L.; Liao, S.; Ruan, Y.L. Cell wall invertase as a regulator in determining sequential development of endosperm and embryo through glucose signaling early in seed development (2013), Plant Signal. Behav., 8, e22722.
[Liao 2013] Liao, X.; Fang, W.; Lin, L.; Lu, H.L.; St Leger, R.J. Metarhizium robertsii produces an extracellular invertase (MrINV) that plays a pivotal role in rhizospheric interactions and root colonization (2013), PLoS ONE, 8, e78118.
[Liu 2015] Liu, C.; Xu, Z.; Cai, S.; Zhang, L.; Xiong, Z. cDNA cloning, heterologous expression and characterization of a cell wall invertase from copper tolerant population of Elsholtzia haichowensis (2015), Biologia, 70, 1063-1069 .
[Belaz 2015] Belaz, S.; Rattier, T.; Lafite, P.; Moreau, P.; Routier, F.H.; Robert-Gangneux, F.; Gangneux, J.P.; Daniellou, R. Identification, biochemical characterization, and in-vivo expression of the intracellular invertase BfrA from the pathogenic parasite Leishmania major (2015), Carbohydr. Res., 415, 31-38 .
[Yuivar 2017] Yuivar, Y.; Barahona, S.; Alcaino, J.; Cifuentes, V.; Baeza, M. Biochemical and thermodynamical characterization of glucose oxidase, invertase, and alkaline phosphatase secreted by antarctic yeasts (2017), Front. Mol. Biosci., 4, 86 .
[Guo 2018] Guo, P.C.; Wang, Q.; Wang, Z.; Dong, Z.; He, H.; Zhao, P. Biochemical characterization and functional analysis of invertase Bmsuc1 from silkworm, Bombyx mori (2018), Int. J. Biol. Macromol., 107, 2334-2341 .
[Lincoln 2017] Lincoln, L.; More, S.S. Bacterial invertases Occurrence, production, biochemical characterization, and significance of transfructosylation (2017), J. Basic Microbiol., 57, 803-813 .
[Xie 2016] Xie, J.; Cai, K.; Hu, H.X.; Jiang, Y.L.; Yang, F.; Hu, P.F.; Cao, D.D.; Li, W.F.; Chen, Y.; Zhou, C.Z. Structural analysis of the catalytic mechanism and substrate specificity of Anabaena akaline invertase InvA reveals a novel glucosidase (2016), J. Biol. Chem., 291, 25667-25677 .
[Rende 2017] Rende, U.; Wang, W.; Gandla, M.L.; Joensson, L.J.; Niittylae, T. Cytosolic invertase contributes to the supply of substrate for cellulose biosynthesis in developing wood (2017), New Phytol., 214, 796-807 .
[Farhat 2016] Farhat, N.; Smaoui, A.; Maurousset, L.; Porcheron, B.; Lemoine, R.; Abdelly, C.; Rabhi, M. Sulla carnosa modulates root invertase activity in response to the inhibition of long-distance sucrose transport under magnesium deficiency (2016), Plant Biol., 18, 1031-1037 .
[Xu 2015] Xu, Z.; Liu, C.; Cai, S.; Zhang, L.; Xiong, Z. Heterologous expression and comparative characterization of vacuolar invertases from Cu-tolerant and non-tolerant populations of Elsholtzia haichowensis (2015), Plant Cell Rep., 34, 1781-1790 .
[Bergareche 2018] Bergareche, D.; Royo, J.; Muniz, L.M.; Hueros, G. Cell wall invertase activity regulates the expression of the transfer cell-specific transcription factor ZmMRP-1 (2018), Planta, 247, 429-442 .